EC 4.2.1.170: 2-(omega-methylthio)alkylmalate dehydratase

Reaction catalysed:
- a 2-(omega-methylsulfanyl)alkylmalate = a 2-(omega-methylsulfanyl)alkylmaleate + H2O
- a 3-(omega-methylsulfanyl)alkylmalate = a 2-(omega-methylsulfanyl)alkylmaleate + H2O
Comments:
- The enzyme, characterized from the plant Arabidopsis thaliana, is involved in the L-methionine side-chain elongation pathway, forming substrates for the biosynthesis of aliphatic glucosinolates.
- By catalyzing a dehydration of a 2-(omega-methylsulfanyl)alkylmaleate, followed by a hydration at a different position, the enzyme achieves the isomerization of its substrates.
- The enzyme is a heterodimer comprising a large and a small subunits.
- The large subunit can also bind to an alternative small subunit, forming EC 4.2.1.33, which participates in L-leucine biosynthesis.
Class: Lyases (EC 4.-.-.-) > Carbon-oxygen lyases (EC 4.2.-.-) > Hydro-lyases (EC 4.2.1.-)
Rhea reactions: a 2-(omega-methylsulfanyl)alkylmalate = a 2-(omega-methylsulfanyl)alkylmaleate + H2O (RHEA:50632); a 3-(omega-methylsulfanyl)alkylmalate = a 2-(omega-methylsulfanyl)alkylmaleate + H2O (RHEA:50636); 2-(2-methylsulfanyl)ethylmalate = 2-(2-methylsulfanyl)ethylmaleate + H2O (RHEA:50648); 2-(3-methylsulfanyl)propylmalate = 2-(2-methylsulfanyl)propylmaleate + H2O (RHEA:50652); 3-(2-methylsulfanyl)ethylmalate = 2-(2-methylsulfanyl)ethylmaleate + H2O (RHEA:50656); 3-(3-methylsulfanyl)propylmalate = 2-(2-methylsulfanyl)propylmaleate + H2O (RHEA:50660)
Cofactors recorded on its proteins: [4Fe-4S] cluster (1)
Pathways recorded on its proteins:
- Amino-acid biosynthesis; L-leucine biosynthesis; L-leucine from 3-methyl-2-oxobutanoate (3)

Swiss-Prot proteins (3 in 1 organisms):
- Arabidopsis thaliana (Mouse-ear cress): IIL1 (Q94AR8), SSU2 (Q9ZW84), SSU3 (Q9LYT7)
